MNXR177896: RXN66-103.c

Reaction: (S)-nornicotine (MNXM738480) + H2O (WATER) = norcotinine (MNXM741162)
Not balanced or not checked.
Compounds:
- (S)-nornicotine (MNXM738480; chebi:190184), C9H13N2, charge 1, SMILES C1=CC([C@@H]2CCC[NH2+]2)=CN=C1
- H2O (WATER; mnx:WATER), H2O, charge 0, SMILES [H]O[H]
- norcotinine (MNXM741162; metacycM:CPD-2749), C9H10N2O, charge 0, SMILES O=C1CC[C@@H](C2=CN=CC=C2)N1

The same reaction in each source database:
- ModelSEED rxn26779 (RXN66-103.c): H2O + Nornicotine = 5 H+ + demethylcotinine
